superpathway of trimethylamine degradation

Organisms with evidence: Aminobacter aminovorans, Methylocella silvestris, Methyloversatilis universalis, Methylovorus mays
Source: MetaCyc
The source copy stores no step order; order and directions below are inferred from shared metabolites.

Steps:
1. trimethylamine + oxygen + NADPH => trimethylamine N-oxide + H2O + NADP+ (EC 1.14.13.148; RXN-12900)
   enzyme: trimethylamine monooxygenase, gene not recorded; cofactors: FAD, NADP+
   enzyme: trimethylamine monooxygenase [Homo sapiens], encoded by FMO3 (P31513)
   enzyme: trimethylamine monooxygenase [Methylocella silvestris], encoded by tmm
2. H+ + trimethylamine N-oxide => dimethylamine + formaldehyde (EC 4.1.2.32; TRIMETHYLAMINE-OXIDE-ALDOLASE-RXN)
   enzyme: trimethylamine-oxide aldolase, gene not recorded
   enzyme: trimethylamine-oxide aldolase [Ruegeria pomeroyi], encoded by tdm (SPO1562)
3. dimethylamine + oxygen + NADPH + H+ => methylamine + formaldehyde + H2O + NADP+ (EC 1.14.13.238; RXN-12901)
   enzyme: dimethylamine monooxygenase [Methylocella silvestris], encoded by Msil_3609 (B8EJ02) + Msil_3608 (B8EJ01) + Msil_3607 (B8EJ00)
   enzyme: dimethylamine monooxygenase [Ruegeria pomeroyi], encoded by dmmC (Q5LT32) + dmmB (Q5LT33) + dmmA (Q5LT34)
4. methylamine + L-glutamate + ATP => N5-methyl-L-glutamine + phosphate + ADP + H+ (EC 6.3.4.12; GLUTAMATE--METHYLAMINE-LIGASE-RXN)
   enzyme: glutamate--methylamine ligase [Methylocella silvestris], encoded by gmas (B8EQ68)
   enzyme: glutamate--methylamine ligase [Methylovorus mays], encoded by gmas (A9ZPH9)
5. N5-methyl-L-glutamine + L-glutamate + H2O <=> L-glutamate + N-methyl-L-glutamate + ammonium (EC 2.1.1.21; RXN-12902)
   enzyme: N-methyl-L-glutamate synthase [Methyloversatilis universalis], encoded by mgsB (D7R620) + mgsA (D7R619) + mgsC (D7R621)
   enzyme: N-methyl-L-glutamate synthase, gene not recorded (protein glutamate--methylamine ligase monomer); cofactors: FMN; inhibited by hydrazine, hydroxylamine
6. H2O + an oxidized unknown electron carrier + N-methyl-L-glutamate => L-glutamate + a reduced unknown electron carrier + formaldehyde (EC 1.5.99.5; METHYLGUTAMATE-DEHYDROGENASE-RXN)
   enzyme: N-methyl glutamate dehydrogenase [Methyloversatilis universalis], encoded by mgdD (D7R617) + mgdC (D7R616) + mgdB (D7R614) + mgdA (D7R615)
   enzyme: methylglutamate dehydrogenase, gene not recorded; inhibited by p-chloromercuribenzoate, 2-oxoglutarate, iodoacetamide, formaldehyde

Genes (17): FMO3, tmm, tdm, Msil_3609, Msil_3608, Msil_3607, dmmC, dmmB, dmmA, gmas, mgsB, mgsA, mgsC, mgdD, mgdC, mgdB, mgdA

Identifier: PWY-6962
Pathway class: Amide, Amidine, Amine, and Polyamine Degradation
Sub-pathways: methylamine degradation II; trimethylamine degradation
Expected taxonomic range: Bacteria
References: PMID 20472738, 4399353, 5028076, 9037756, 5800436, 19943898, 940497, 5562354, 9706218, 5905132, 11183736

Summary:
General Background

Methylated amines are ubiquitous in the environment, especially in the marine ecosystem. They are produced by the degradation of proteins and of quartenary amines such as glycine betaine, carnitine, choline, and trimethylamine N-oxide, which are common osmolytes of many marine organisms.

The most methylated form, trimethylamine (TMA), can be converted to methane by methanogenic archaea via methanogenesis (see methanogenesis from trimethylamine). In addition, some microorganisms are able to use TMA as the sole source for carbon, nitrogen and energy. TMA is first converted in several steps to methylamine (MMA), which can be oxidized further by multiple mechanisms, depending on the bacteria. Bacteria that possess the enzyme methylamine dehydrogenase (EC 1.4.9.1), can oxidize methylamine to formaldehyde and ammonia is a single reaction (see methylamine degradation I). MMA-degrading bacteria that lack that enzyme can achieve the same outcome by a pathway that proceeds via two unusual amino acids - N5-methyl-L-glutamine and N-methyl-L-glutamate, as described here. The microbial oxidation of methylated amines is an important component of environmental cycling of carbon and nitrogen, as well as an essential step in preventing formation of methane, the second most important greenhouse gas following carbon dioxide [PMID 19943898].

About This Pathway

The intermediates of this pathway were discovered in the 1960s and a preliminary pathway has been proposed [PMID 5905132]. The original pathway involved two key enzymes, N-methyl-L-glutamate synthase (EC 2.1.1.21) and methylglutamate dehydrogenase (EC 1.5.99.5). The first enzyme was believed to convert methylamine into N-methyl-L-glutamate [PMID 5905132, 5562354] and the second to cleave the latter to formaldehyde and glutamate [PMID 4399353, 5028076]. In a parallel route, an enzyme that converts methylamine into N5-methyl-L-glutamine (glutamate--methylamine ligase, EC 6.3.4.12) has also been reported [PMID 5800436]. The relation between these two branches has not been clear. A potential solution has been proposed in a much later study involving the bacterium Methylocella silvestris, according to which the actual in vivo substrate of EC 2.1.1.21 is N5-methyl-L-glutamine rather than methylamine [PMID 20472738]. This proposal is supported by the observation that N5-methyl-L-glutamine is converted to N-methyl-L-glutamate, as determined by radiotracer work in Hyphomicrobium vulgare [PMID 940497]. Based on this proposal, all three enzymes form a linear route, with methylamine first converted to N5-methyl-L-glutamine, which is subsequently converted to N-methyl-L-glutamate and oxidized to formaldehyde and glutamate [PMID 20472738].

The methyl groups are released in this pathway in the form of formaldehyde, which can be assimilated via the serine pathway or oxidized to CO2. The nitrogen is released in the form of ammonia and can be assimilated via the GS/GOGAT pathway.
